resiquimod
organism not stated, Comparative Toxicogenomics Database, MeSH C402365

Interactions in context:
- resiquimod binds to and results in increased activity of TLR7 protein (PMID 23405061, 24600036)
